bis(guanylyl tungstenpterin) cofactor biosynthesis

Organisms with evidence: Pyrococcus furiosus
Source: MetaCyc

Identifier: PWY-8168
Pathway class: Molybdenum-Containing Cofactor Biosynthesis
Expected taxonomic range: Archaea; Bacteria

Reaction steps:
1. bis(tungstenpterin) cofactor + 2 GTP + 2 H+ => bis(guanylyl tungstenpterin) cofactor + 2 diphosphate (EC 2.7.7.77; RXN-21295)
   enzyme: molybdenum cofactor guanylyltransferase [Pyrococcus furiosus], encoded by mobA (PF0618)

Genes (1): mobA
